MNXR206340: reaction in the MetaNetX namespace

Reaction: CMP + Phosphatidylglycerophosphate (dihexadec-9-enoyl, n-C16:1) = CDP-1,2-di-(9Z-hexadecenoyl)-sn-glycerol + sn-glycerol 3-phosphate
Mass and charge balanced.
Compounds:
- CMP (MNXM1103302; chebi:60377), C9H12N3O8P, charge -2, SMILES NC1=NC(=O)N([C@@H]2O[C@H](COP(=O)([O-])[O-])[C@@H](O)[C@H]2O)C=C1
- Phosphatidylglycerophosphate (dihexadec-9-enoyl, n-C16:1) (MNXM739994; biggM:pgp161), C38H70O13P2, charge -2, SMILES CCCCCCC=CCCCCCCCC(=O)OCC(COP(=O)([O-])OCC(O)COP(=O)([O-])O)OC(=O)CCCCCCCC=CCCCCCC
- CDP-1,2-di-(9Z-hexadecenoyl)-sn-glycerol (MNXM1371750; slm:000741671), C44H75N3O15P2, charge -2, SMILES CCCCCC/C=C\CCCCCCCC(=O)OC[C@H](COP(=O)([O-])OP(=O)([O-])OC[C@H]1O[C@@H](N2C=CC(N)=NC2=O)[C@H](O)[C@@H]1O)OC(=O)CCCCCCC/C=C\CCCCCC
- sn-glycerol 3-phosphate (MNXM66; chebi:57597), C3H7O6P, charge -2, SMILES O=P([O-])([O-])OC[C@H](O)CO

The same reaction in each source database:
- VMH PGSA161: CDP-1,2-dihexadec-9-enoylglycerol + Glycerol 3-phosphate => h + CMP + Phosphatidylglycerophosphate (dihexadec-9-enoyl, n-C16:1)
